Pathway figure: Hippo pathway and crosstalk with different noncoding RNAs in CRC
Paper: Hippo Signaling Pathway in Colorectal Cancer: Modulation by Various Signals and Therapeutic Potential. Somayeh Mohammadpour, et al. Anal Cell Pathol (Amst). 2024;2024(NA). PMC11489006, F4
Text mining of the figure suggests these Homo sapiens genes: MIR375, GAS5, YAP1, TAFAZZIN, WWTR1, MIR429, LINC00174, CYTOR, ALB

Caption: Schematic model of the Hippo pathway and crosstalk with different noncoding RNAs in CRC. Various ncRNA species like miRNAs, lncRNAs, and circRNAs regulate the Hippo pathway components. Specific miRNAs can inhibit YAP/TAZ, while lncRNAs act as ceRNAs to sequester these miRNAs and derepress YAP/TAZ. CircRNAs also modulate Hippo pathway activity through miRNA sponging. Dysregulation of ncRNAs that target Hippo signaling contributes to CRC progression
